2-Methoxyestradiol
Mus musculus, Comparative Toxicogenomics Database, MeSH D000077584

2-Methoxyestradiol results in increased expression of protein:
- Bak1, Bax, Casp9, Dnm1l, Mfn1 (PMID 36414027)

2-Methoxyestradiol results in decreased expression of protein:
- Bcl2, Bcl2l1, Opa1 (PMID 36414027)

2-Methoxyestradiol results in increased phosphorylation of protein:
- Bcl2 (PMID 36414027)

Interactions in context:
- 2-Methoxyestradiol promotes the reaction [Acrylonitrile results in decreased expression of BCL2 protein] (PMID 39615733)
- 2-Methoxyestradiol promotes the reaction [Acrylonitrile results in decreased expression of BECN1 protein] (PMID 39615733)
- 2-Methoxyestradiol promotes the reaction [Acrylonitrile results in decreased expression of BNIP3 protein] (PMID 39615733)
- 2-Methoxyestradiol inhibits the reaction [cobaltous chloride results in increased expression of CTF1 protein] (PMID 16507596)
- 2-Methoxyestradiol inhibits the reaction [Vitamin K 3 results in increased expression of CTF1 protein] (PMID 16507596)
- 2-Methoxyestradiol inhibits the reaction [Glucose results in increased expression of HIF1A protein] (PMID 21617913)
- 2-Methoxyestradiol promotes the reaction [Acrylonitrile results in decreased expression of HIF1A protein] (PMID 39615733)
- 2-Methoxyestradiol inhibits the reaction [Curcumin results in increased expression of NANOG mRNA] (PMID 25822711)
- 2-Methoxyestradiol inhibits the reaction [Curcumin results in increased expression of POU5F1 mRNA] (PMID 25822711)
- 2-Methoxyestradiol inhibits the reaction [Curcumin results in increased expression of SOD2 mRNA] (PMID 25822711)
- 2-Methoxyestradiol inhibits the reaction [Glucose results in increased expression of VEGFA protein] (PMID 21617913)

Effects on cell and tissue processes:
- 2-Methoxyestradiol results in increased apoptotic process, in Oocytes (PMID 36414027)
- 2-Methoxyestradiol promotes the reaction [Acrylonitrile results in decreased cellular metabolic process], in Neurons, Cell Line, Transformed (PMID 39615733)
- [2-Methoxyestradiol affects reactive oxygen species metabolic process] which results in increased abundance of Reactive Oxygen Species, in Oocytes (PMID 36414027)
- 2-Methoxyestradiol inhibits the reaction [Glucose affects regulation of membrane permeability], in Brain, Microvessels, Endothelial Cells, Cells, Cultured (PMID 21617913)
- [2-Methoxyestradiol affects response to oxidative stress] which results in increased abundance of Malondialdehyde, in Oocytes (PMID 36414027)
- 2-Methoxyestradiol affects spindle assembly involved in female meiosis, in Oocytes (PMID 36414027)
- [2-Methoxyestradiol co-treated with Curcumin] results in decreased superoxide dismutase activity, in Embryonic Structures, Stem Cells (PMID 25822711)
- [2-Methoxyestradiol co-treated with LIF protein] results in decreased superoxide dismutase activity, in Embryonic Structures, Stem Cells (PMID 25822711)
